Reaction: siroheme + 3 H(+) = Fe(2+) + Sirohydrochlorin
Mass and charge balanced.
Compounds:
- siroheme (MNXM1104857; chebi:60052), C42H36FeN4O16, charge -8, SMILES C[C@@]1(CC(=O)[O-])C2=CC3=[N+]4C(=CC5=C(CCC(=O)[O-])C(CC(=O)[O-])=C6C=C7[C@@H](CCC(=O)[O-])[C@](C)(CC(=O)[O-])C8=[N+]7[Fe-2]4(N2C(=C8)[C@H]1CCC(=O)[O-])N56)C(CCC(=O)[O-])=C3CC(=O)[O-]
- H(+) (MNXM1; mnx:PROTON), H, charge 1, SMILES [H+]
- Fe(2+) (MNXM1370983; chebi:29033), Fe, charge 2, SMILES [Fe+2]
- Sirohydrochlorin (MNXM740870; biggM:srch), C42H39N4O16, charge -7, SMILES CC1(CC(=O)[O-])/C2=C/C3=C(CC(=O)[O-])C(CCC(=O)[O-])=C(C=C4N=C(/C=C5\[NH2+]/C(=C\C(=N2)C1CCC(=O)[O-])C(C)(CC(=O)[O-])C5CCC(=O)[O-])C(CC(=O)[O-])=C4CCC(=O)[O-])N3

The same reaction in each source database:
- BiGG: 2 H+ + Siroheme C42H36FeN4O16 = Fe2+ mitochondria + Sirohydrochlorin C42H38N4O16

Names: Sirohydrochlorin ferrochetalase; sirohydrochlorin ferrochelatase
EC numbers: 4.99.1.4 (sirohydrochlorin ferrochelatase)
Source identifiers: BiGG SHCHF_2
MetaNetX MNXR146432
